A human signalling or metabolic network element (an asterisk marks a variant)

## Definition
E7 -| PP2A

## Steps
1) E7 (Alphapapillomavirus protein E7) inhibits PP2A ((PPP2CA, PPP2CB)+(PPP2R1A, PPP2R1B)+(PPP2R2A, PPP2R2B, PPP2R2C, PPP2R2D, PPP2R3A, PPP2R3B, PPP2R3C, PPP2R5A, PPP2R5B, PPP2R5C, PPP2R5D, PPP2R5E)).

## Perturbants
K21809 (E7)  E7; HPV protein E7

## Genes
PPP2CA; protein phosphatase 2 catalytic subunit alpha (GeneID 5515)
PPP2CB; protein phosphatase 2 catalytic subunit beta (GeneID 5516)
PPP2R1A; protein phosphatase 2 scaffold subunit Aalpha (GeneID 5518)
PPP2R1B; protein phosphatase 2 scaffold subunit Abeta (GeneID 5519)
PPP2R2A; protein phosphatase 2 regulatory subunit Balpha (GeneID 5520)
PPP2R2B; protein phosphatase 2 regulatory subunit Bbeta (GeneID 5521)
PPP2R2C; protein phosphatase 2 regulatory subunit Bgamma (GeneID 5522)
PPP2R2D; protein phosphatase 2 regulatory subunit Bdelta (GeneID 55844)
PPP2R3A; protein phosphatase 2 regulatory subunit B''alpha (GeneID 5523)
PPP2R3B; protein phosphatase 2 regulatory subunit B''beta (GeneID 28227)
PPP2R3C; protein phosphatase 2 regulatory subunit B''gamma (GeneID 55012)
PPP2R5A; protein phosphatase 2 regulatory subunit B'alpha (GeneID 5525)
PPP2R5B; protein phosphatase 2 regulatory subunit B'beta (GeneID 5526)
PPP2R5C; protein phosphatase 2 regulatory subunit B'gamma (GeneID 5527)
PPP2R5D; protein phosphatase 2 regulatory subunit B'delta (GeneID 5528)
PPP2R5E; protein phosphatase 2 regulatory subunit B'epsilon (GeneID 5529)

Name of this network: HPV E7 to PP2A-AKT signaling patyway
KEGG network element N00356, Homo sapiens
Type: Pathogen

## Network maps
Human papillomavirus (HPV) (nt06166)

## Pathways
Human papillomavirus infection (hsa05165)

## Diseases
Cervical cancer (H00030)

## References
Zhang L et al. The role of the PI3K/Akt/mTOR signalling pathway in human cancers induced by infection with human papillomaviruses. Mol Cancer 14:87 (2015) doi:10.1186/s12943-015-0361-x
Pim D et al. Activation of the protein kinase B pathway by the HPV-16 E7 oncoprotein occurs through a mechanism involving interaction with PP2A. Oncogene 24:7830-8 (2005) doi:10.1038/sj.onc.1208935
